Glycan: (Gal)1 (GlcNAc)3 (LFuc)1 (Man)2 (Asn)1
KEGG glycan G05272

Properties:
- Mass: 1242.2 (Asn)
- Composition: (Gal)1 (GlcNAc)3 (LFuc)1 (Man)2 (Asn)1

Cross-references:
- CCSD
- GlyTouCan: G07301IS
- JCGGDB: JCGG-STR029180
